Relations of Homo sapiens RAB8B in Comparative Toxicogenomics Database, through Pathway Commons
This database curates links between chemicals and genes. Its gene-to-gene pairs are inferred by rule, often only because both genes are linked to the same chemical, so the cited papers may not show a direct effect.

RAB8B has its expression controlled by NOG [PMID 27188386].
RAB8B is affected by (-)-demecolcine [PMID 23649840]; 2-palmitoylglycerol [PMID 37199045]; 4,4'-sulfonyldiphenol [PMID 30616060, 34186270]; CGP 52608 [PMID 28238834]; FR900359 [PMID 37730182]; Lactic Acid [PMID 30851411]; Vincristine [PMID 23649840]; aflatoxin B1 [PMID 27153756]; all-trans-retinoic acid [PMID 33167477]; aristolochic acid A [PMID 33212167]; atrazine [PMID 22378314]; benzene [PMID 20359517]; benzo[a]pyrene diol epoxide I [PMID 19150397]; bisphenol A [PMID 34186270]; bortezomib [PMID 20977926]; cisplatin [PMID 27594783]; copper(II) sulfate [PMID 19549813]; cyclosporin A [PMID 20106945]; dichloromethane [PMID 20359517]; dicrotophos [PMID 28302478]; dorsomorphin [PMID 27188386]; doxorubicin [PMID 29803840]; ethylbenzene [PMID 20359517]; formaldehyde [PMID 23649840]; methyl methanesulfonate [PMID 23649840].
RAB8B is affected by methylmercury chloride [PMID 28001369]; nickel atom [PMID 25583101]; nickel sulfate [PMID 16780908]; o-xylene [PMID 20359517]; ozone [PMID 35430440]; perfluorooctanoic acid [PMID 26879310]; phenobarbital [PMID 19159669]; phenylmercury acetate [PMID 26272509, 27188386]; quercetin [PMID 21632981]; sodium arsenite [PMID 34032870]; sulforaphane [PMID 26833863]; testosterone [PMID 33359661]; toluene [PMID 20359517]; trichloroethene [PMID 20359517]; trichostatin A [PMID 28542535]; urethane [PMID 28818685]; valproic acid [PMID 23179753, 27188386]; vorinostat [PMID 27188386].
RAB8B is in a complex with RORA.